Organism: Homo sapiens

Regulation collected from pathway and interaction resources:
1. AR (Androgen receptor) regulates transcription of [this gene product] [HTRIdb; PMID 20610535]
2. ESR2 (Estrogen receptor beta) regulates transcription of [this gene product] [PAZAR; PMID 21235772]

Intercellular roles and location: intracellular

Target: STPG1
Identifier: Q5TH74
Protein name: O(6)-methylguanine-induced apoptosis 2